Fin morphogenesis enabled by hhip Drer
Organism: Danio rerio
Type: Gene Ontology causal activity model
Gene products: hhip

Activities:
1. activity of hhip [mutant phenotype: PMID 39417578]
   is causally upstream of or within fin morphogenesis [mutant phenotype: PMID 39417578]